Reaction: H(+) (MNXM1) + ADP (MNXM40333) + Thioredoxin (MNXM741334) = trdox (MNXM729079) + dADP (MNXM735047) + H2O (WATER)
Mass and charge balanced.
Compounds:
- H(+) (MNXM1; mnx:PROTON), H, charge 1, SMILES [H+]
- ADP (MNXM40333; chebi:456216), C10H12N5O10P2, charge -3, SMILES NC1=NC=NC2=C1N=CN2[C@@H]1O[C@H](COP(=O)([O-])OP(=O)([O-])[O-])[C@@H](O)[C@H]1O
- Thioredoxin (MNXM741334; keggC:C00342), C10H14N4O4S2*4, charge 0, SMILES [*]N[C@@H](CS)C(=O)N[C@@H]([*])C(=O)N[C@@H]([*])C(=O)N[C@@H](CS)C([*])=O
- trdox (MNXM729079; seedM:cpd11420), C10H13N4O4S2*4, charge 1, SMILES [*][NH2+][C@H]1CSSC[C@@H](C([*])=O)NC(=O)[C@H]([*])NC(=O)[C@H]([*])NC1=O
- dADP (MNXM735047; chebi:57667), C10H12N5O9P2, charge -3, SMILES NC1=NC=NC2=C1N=CN2[C@H]1C[C@H](O)[C@@H](COP(=O)([O-])OP(=O)([O-])[O-])O1
- H2O (WATER; mnx:WATER), H2O, charge 0, SMILES [H]O[H]

The same reaction in each source database:
- ModelSEED: ADP + trdrd = H2O + dADP + trdox

Names: 2'-Deoxyadenosine 5'-diphosphate:oxidized-thioredoxin 2'-oxidoreductase; 2'-Deoxyadenosine 5'-diphosphate:oxidized-thioredoxin; 2'-oxidoreductase; R02017; Ribonucleotide reductase: ADP; adp reductase; ribonucleoside-diphosphate reductase; ribonucleoside-diphosphate reductase (ADP); ribonucleoside-diphosphate reductase alpha chain; ribonucleoside-diphosphate reductase beta chain; ribonucleoside-diphosphatereductase-ADP; ribonucleoside-diphosphate reductase, nuclear; RNDR1n
EC numbers: 1.17.4.1 (ribonucleoside-diphosphate reductase)
Source identifiers: ModelSEED rxn05231, ModelSEED rxn30428
MetaNetX MNXR146317
